microRNA: hsa-miR-101-5p
Species: Homo sapiens
Database: miRTarBase
Content: experimentally tested microRNA to target interactions; genes are those of the organism named

Repressed targets with strong evidence (17):
- ACKR3 (atypical chemokine receptor 3): Luciferase reporter assay, qRT-PCR, Western blot; PMID 27904690
- CCDC88A (coiled-coil and HOOK domain protein 88A): Luciferase reporter assay, qRT-PCR, Western blot; PMID 26743900
- COL10A1 (collagen type X alpha 1 chain): Luciferase reporter assay, Western blotting, Immunofluorescence, qRT-PCR, ELISA (site AUUUAUUUAUGCACUGUACUGUA); PMID 32633566
- COL12A1 (collagen type XII alpha 1 chain): Luciferase reporter assay, Western blotting, Immunofluorescence, qRT-PCR, ELISA (site CACAGAAGAUGUCAUGUACUGUA); PMID 32633566
- DONSON (DNA replication fork stabilization factor DONSON): Luciferase reporter assay, Western blotting, Immunohistochemistry (IHC), RNA-seq, qRT-PCR; PMID 31975570
- DUSP6 (dual specificity phosphatase 6): Luciferase reporter assay, Western blotting, qRT-PCR (site ttaaattattaataATAACTa); PMID 37300650
- EZH2 (enhancer of zeste 2 polycomb repressive complex 2 subunit): qRT-PCR, Western blot; PMID 28000868
- FOS (Fos proto-oncogene, AP-1 transcription factor subunit): Luciferase reporter assay, qRT-PCR, Western blot; PMID 27485165
- GINS1 (GINS complex subunit 1): Luciferase reporter assay, Immunohistochemistry (IHC), qRT-PCR; PMID 31755218
- PRKDC (protein kinase, DNA-activated, catalytic subunit): Luciferase reporter assay, qRT-PCR (site TGCATTGAATTTGGGATAACTT); PMID 20617180
- RAB1A (RAB1A, member RAS oncogene family): Luciferase reporter assay, qRT-PCR, Western blot; PMID 25850725
- RAC1 (Rac family small GTPase 1): Luciferase reporter assay, qRT-PCR, Western blot; PMID 26697839
- SOX9 (SRY-box transcription factor 9): Luciferase reporter assay, qRT-PCR, Western blot; PMID 27911279
- STMN1 (stathmin 1): Immunofluorescence, Luciferase reporter assay, qRT-PCR, Western blot; PMID 25607713
- TGFBR1 (transforming growth factor beta receptor 1): Luciferase reporter assay, Western blotting, Immunofluorescence, qRT-PCR, ELISA (site UUCAGACUUUGAAUGUACUGUUCU); PMID 32633566
- TLR2 (toll like receptor 2): ELISA, Luciferase reporter assay, qRT-PCR, Western blot; PMID 26022377
- VEGFA (vascular endothelial growth factor A): Luciferase reporter assay, qRT-PCR, Western blot; PMID 26870229

Tested and not found to be a functional target (1):
- ATM (ATM serine/threonine kinase): Luciferase reporter assay, qRT-PCR; PMID 20617180

Weak evidence from CLASH, PMID 23622248 (1):
- TMSB10 (thymosin beta 10)

Weak evidence from HITS-CLIP, PMID 19536157 (1):
QTMAN

Weak evidence from HITS-CLIP, PMID 23313552 (5):
- STK38 (serine/threonine kinase 38)
- TXK (TXK tyrosine kinase)
- KIAA0040 (KIAA0040)
- ZNF451 (zinc finger protein 451)
- COPB2 (coat protein complex I subunit beta 2)

Weak evidence from HITS-CLIP, PMID 23824327 (5):
- AFF4 (ALF transcription elongation factor 4)
- CREBL2 (cAMP responsive element binding protein like 2)
- GJD2 (gap junction protein delta 2)
- MYCBP (MYC binding protein)
- NMNAT1 (nicotinamide nucleotide adenylyltransferase 1)

Weak evidence from PAR-CLIP, PMID 20371350 (7):
GXYLT2, TXNIP, PPA1, TEAD1, ZBTB18, EFHD2, BMP2K

Weak evidence from PAR-CLIP, PMID 21572407 (14):
- PXK (PX domain containing serine/threonine kinase like)
- TMA16 (translation machinery associated 16 homolog)
- BLMH (bleomycin hydrolase)
- CDK17 (cyclin dependent kinase 17)
- PAX9 (paired box 9)
- PIP4K2C (phosphatidylinositol-5-phosphate 4-kinase type 2 gamma)
- PNRC2 (proline rich nuclear receptor coactivator 2)
- WWTR1 (WW domain containing transcription regulator 1)
- PAWR (pro-apoptotic WT1 regulator)
- AIMP1 (aminoacyl tRNA synthetase complex interacting multifunctional protein 1)
- DUSP3 (dual specificity phosphatase 3)
- LCOR (ligand dependent nuclear receptor corepressor)
- TMEM161B (transmembrane protein 161B)
- MAT2A (methionine adenosyltransferase 2A)

Weak evidence from PAR-CLIP, PMID 22012620 (5):
CCDC117, NAA50, ATXN7L1, RBM22, CLPB

Weak evidence from PAR-CLIP, PMID 22100165 (1):
- MTPAP (mitochondrial poly(A) polymerase)

Weak evidence from PAR-CLIP, PMID 23446348 (4):
CMPK1, MARCHF6, PIP4P1, PMAIP1

Weak evidence from PAR-CLIP, PMID 23592263 (10):
- SYNCRIP (synaptotagmin binding cytoplasmic RNA interacting protein)
- BCL2L2-PABPN1 (BCL2L2-PABPN1 readthrough)
- TFAM (transcription factor A, mitochondrial)
- PPP2R5E (protein phosphatase 2 regulatory subunit B'epsilon)
- USP36 (ubiquitin specific peptidase 36)
- TNRC6B (trinucleotide repeat containing adaptor 6B)
- TMEM68 (transmembrane protein 68)
- RIMOC1 (RAB7A interacting MON1-CCZ1 complex subunit 1)
- FDX1 (ferredoxin 1)
- PABPN1 (poly(A) binding protein nuclear 1)

Weak evidence from PAR-CLIP, PMID 26701625 (2):
- RSPO1 (R-spondin 1)
- STK4 (serine/threonine kinase 4)

Weak evidence from PAR-CLIP, PMID 27292025 (1):
- LIPA (lipase A, lysosomal acid type)
